Reactions and enzymes of one metabolic pathway
- taurine dehydrogenase (EC 1.4.99.2): taurine + H2O + acceptor = 2-sulfoacetaldehyde + NH3 + reduced acceptor
   note: cytochrome c can serve as the acceptor (see R01685); natural substrates, generic
   ids: KEGG R07167; MetaCyc TAURINE-DEHYDROGENASE-RXN; BRENDA BR37055
Gene names in square brackets are Swiss-Prot proteins with that EC number.

Pathway: taurine degradation II (MetaCyc pathway; reactions matched in BKMS-react)